Type: stimulus
Organism: Homo sapiens

Targets:
1. [this stimulus] up-regulates AMOT/MPP5/INADL/LIN7C (complex) (indirect). PMID 21529719
2. [this stimulus] up-regulates CDH1 (indirect). PMID 24532814
3. [this stimulus] up-regulates STK3 (indirect). PMID 22683405
4. [this stimulus] up-regulates STK3/4 (protein family) (indirect). PMID 22683405
5. [this stimulus] up-regulates STK4 (indirect). PMID 22683405
6. [this stimulus] up-regulates TJP2 (indirect). PMID 21529719

Regulator: Cell-Cell_contact
Identifier: SIGNOR-ST13